Organism: Homo sapiens
Category: Metabolite Pathway / Metabolic

Summary:
Aspartate is synthesized by transamination of oxaloacetate by aspartate aminotransferase or amino acid oxidase. Aspartyl-tRNA synthetase can then couple aspartate to aspartyl tRNA for protein synthesis. The aspartate content in human proteins is about 7%. Asparagine synthase can convert aspartate to the polar amino acid asparagine. Aspartate is also a precursor for cellular signaling compounds such as, N-acetyl-aspartate, beta-alanine, adenylsuccinate, arginino-succinate and N-carbamoylaspartate. Aspartate is also a metabolite in the urea cycle and involved in gluconeogenesis. Additionally, aspartate carries the reducing equivalents in the mitochondrial malate-aspartate shuttle, which utilizes the ready interconversion of aspartate and oxaloacetate. The conjugate base of L-aspartic acid, aspartate, also acts as an excitatory neurotransmitter in the brain which activates NMDA receptors.

Reactions and transport:
1. Transport: D-Aspartic acid [Peroxisome] => D-Aspartic acid [Cytoplasm]
2. Oxygen + Water + D-Aspartic acid <=> Ammonia + Hydrogen peroxide + Oxalacetic acid; catalysed by D-aspartate oxidase (DDO); EC 1.4.3.1; in Peroxisome
3. Transport: Oxalacetic acid [Lysosome] => Oxalacetic acid [Cytoplasm]
4. Transport: Oxalacetic acid [Peroxisome] => Oxalacetic acid [Cytoplasm]
5. Water + N-Acetyl-L-aspartic acid <=> L-Aspartic acid + Acetic acid; catalysed by Aspartoacylase (ASPA); EC 3.5.1.15; in Cytoplasm
6. Transport: L-Aspartic acid [Lysosome] => L-Aspartic acid [Cytoplasm]
7. Water + Oxygen + L-Aspartic acid <=> Oxalacetic acid + Hydrogen peroxide + Ammonia; catalysed by L-amino-acid oxidase (IL4I1); EC 1.4.3.2; in Lysosome
8. L-Aspartic acid + Carbamoyl phosphate <=> Phosphate + Ureidosuccinic acid; catalysed by CAD protein (CAD); in Cytoplasm
9. L-Aspartic acid + Inosinic acid + Guanosine triphosphate <=> Adenylsuccinic acid + Phosphate + Guanosine diphosphate; catalysed by Adenylosuccinate synthetase isozyme 1 (ADSS1); EC 6.3.4.4; in Cytoplasm
10. Adenylsuccinic acid <=> Fumaric acid + Adenosine monophosphate; catalysed by Adenylosuccinate lyase (ADSL); EC 4.3.2.2; in Cytoplasm
11. L-Aspartic acid + Adenosine triphosphate + tRNA(Asp) <=> Adenosine monophosphate + L-Aspartyl-tRNA(Asp) + Pyrophosphate; catalysed by Aspartate--tRNA ligase, cytoplasmic (DARS1); EC 6.1.1.12; in Cytoplasm
12. L-Aspartic acid + Citrulline + Adenosine triphosphate => Adenosine monophosphate + Argininosuccinic acid + Pyrophosphate; catalysed by Argininosuccinate synthase (ASS1); EC 6.3.4.5; in Cytoplasm
13. 2 Argininosuccinic acid => Fumaric acid + L-Arginine; catalysed by Argininosuccinate lyase (ASL); EC 4.3.2.1; in Cytoplasm
14. L-Aspartic acid + Water + Adenosine triphosphate + L-Glutamine <=> Adenosine monophosphate + L-Glutamic acid + L-Asparagine + Pyrophosphate; catalysed by Asparagine synthetase [glutamine-hydrolyzing] (ASNS); EC 6.3.5.4; in Cytoplasm
15. Adenosine triphosphate + L-Asparagine + tRNA(Asn) <=> Adenosine monophosphate + L-Asparaginyl-tRNA(Asn) + Pyrophosphate; catalysed by Asparagine--tRNA ligase, cytoplasmic (NARS1); EC 6.1.1.22; in Cytoplasm
16. L-Asparagine + Water => Ammonia + L-Aspartic acid; catalysed by Isoaspartyl peptidase/L-asparaginase (ASRGL1); in Lysosome
17. L-Aspartic acid => Carbon dioxide + β-Alanine; catalysed by Glutamate decarboxylase 1 (GAD1); EC 4.1.1.15; in Cytoplasm
18. Transport: β-Alanine [Mitochondrial Matrix] => β-Alanine [Cytoplasm]
19. Oxoglutaric acid + β-Alanine => L-Glutamic acid + Malonic semialdehyde; catalysed by 4-aminobutyrate aminotransferase, mitochondrial (ABAT); in Mitochondrion

Linked pathways:
Histidine Metabolism (SMP0000044) via L-Aspartic acid; Nicotinate and Nicotinamide Metabolism (SMP0000048) via L-Aspartic acid; Pyrimidine Metabolism (SMP0000046) via β-Alanine; Urea Cycle (SMP0000059) via L-Aspartic acid, Citrulline; beta-Alanine Metabolism (SMP0000007) via L-Aspartic acid; Glycine and Serine Metabolism (SMP0000004) via L-Aspartic acid; Arginine and Proline Metabolism (SMP0000020) via L-Aspartic acid; Pantothenate and CoA Biosynthesis (SMP0000027) via β-Alanine

Proteins:
D-aspartate oxidase (DDO, Q99489); 4-aminobutyrate aminotransferase, mitochondrial (ABAT, P80404); Glutamate decarboxylase 1 (GAD1, Q99259); Argininosuccinate lyase (ASL, P04424); Asparagine synthetase [glutamine-hydrolyzing] (ASNS, P08243); Adenylosuccinate lyase (ADSL, P30566); Asparagine--tRNA ligase, cytoplasmic (NARS1, O43776); Aspartate--tRNA ligase, cytoplasmic (DARS1, P14868); Argininosuccinate synthase (ASS1, P00966); Aspartoacylase (ASPA, P45381); Adenylosuccinate synthetase isozyme 1 (ADSS1, Q8N142); L-amino-acid oxidase (IL4I1, Q96RQ9); CAD protein (CAD, P27708); Isoaspartyl peptidase/L-asparaginase (ASRGL1, Q7L266)

Metabolites:
Acetic acid; Adenosine monophosphate; Adenosine triphosphate; Adenylsuccinic acid; Ammonia; Argininosuccinic acid; Carbamoyl phosphate; Carbon dioxide; Citrulline; D-Aspartic acid; Fumaric acid; Guanosine diphosphate; Guanosine triphosphate; Hydrogen peroxide; Inosinic acid; L-Arginine; L-Asparagine; L-Aspartic acid; L-Glutamic acid; L-Glutamine; Malonic semialdehyde; N-Acetyl-L-aspartic acid; Oxalacetic acid; Oxoglutaric acid; Oxygen; Phosphate; Pyrophosphate; Ureidosuccinic acid; Water; β-Alanine

References:
PMID 26232224, PMID 25628363, PMID 24121043, PMID 26146495, PMID 2886907, PMID 2565875, PMID 14702039, PMID 9421509, PMID 9801298, PMID 6194510, PMID 6321498, PMID 11941481, PMID 23643384, PMID 2674137, PMID 8404037, PMID 10888601

Pathway: Aspartate Metabolism (SMP0000067, PW000002)